SMURF1: innate immunity interactions
Curated in InnateDB. Organism: Homo sapiens.

Complex of 4 interactors (physical association; ACVR1B rna). anti tag coimmunoprecipitation, kidney cell line, PMID 16720724
SMAD7 interacts with SMURF1 (physical association). anti tag coimmunoprecipitation, kidney cell line, PMID 16720724; affinity chromatography technology, PMID 16720724; affinity chromatography technology, PMID 15221015; affinity chromatography technology, PMID 14722617; affinity chromatography technology, PMID 11278251; affinity chromatography technology, PMID 22773947; affinity chromatography technology, PMID 12151385; affinity chromatography technology, PMID 12519765; affinity chromatography technology, PMID 23959799
SMURF1 interacts with Prkcz (physical association). anti tag coimmunoprecipitation, embryonic kidney cell line, PMID 14657501
SMURF1 interacts with SQSTM1 (physical association). luminescence based mammalian interactome mapping, kidney cell line, PMID 15761153; coimmunoprecipitation, PMID 15761153